L-homocysteine biosynthesis in Sinorhizobium medicae (strain WSM419) (Ensifer medicae)

Class: Amino-acid biosynthesis

Sub-pathway: L-homocysteine from S-adenosyl-L-homocysteine
Step 1 of 1: Adenosylhomocysteinase, gene ahcY (Smed_3247), UniProt A6UEJ1, EC 3.13.2.1
  S-adenosyl-L-homocysteine + H2O = L-homocysteine + adenosine [RHEA:21708]
  Cofactors: NAD(+)
  Location: Cytoplasm
  Function: May play a key role in the regulation of the intracellular concentration of adenosylhomocysteine.
  Evidence for the pathway: by sequence model
